Curated chemical-gene interactions, Comparative Toxicogenomics Database
Organism: Homo sapiens

The compound analog results in decreased activity of protein:
- CA1, CA2 (PMID 30368973)

Effects on cell and tissue processes:
- the compound analog results in decreased cell population proliferation, in Hep G2 Cells (PMID 28693887)

Compound: 1,2,4-triazole (MeSH C045575)
